FA core complex 4 (Fanconi anemia core complex 4)

Organism: Homo sapiens

Subunits:
Fanconi anemia group A protein (FANCA, UniProt O15360). DNA repair protein that may operate in a postreplication repair or a cell cycle checkpoint function. May be involved in interstrand DNA cross-link repair and in the maintenance of normal chromosome stability.
Fanconi anemia group B protein (FANCB, UniProt Q8NB91). DNA repair protein required for FANCD2 ubiquitination.
Fanconi anemia group C protein (FANCC, UniProt Q00597). DNA repair protein that may operate in a postreplication repair or a cell cycle checkpoint function. May be implicated in interstrand DNA cross-link repair and in the maintenance of normal chromosome stability. Upon IFNG induction, may facilitate STAT1 activation by recruiting STAT1 to IFNGR1.
Fanconi anemia group E protein (FANCE, UniProt Q9HB96). As part of the Fanconi anemia (FA) complex functions in DNA cross-links repair. Required for the nuclear accumulation of FANCC and provides a critical bridge between the FA complex and FANCD2.
Fanconi anemia group F protein (FANCF, UniProt Q9NPI8). DNA repair protein that may operate in a postreplication repair or a cell cycle checkpoint function. May be implicated in interstrand DNA cross-link repair and in the maintenance of normal chromosome stability (By similarity).
Fanconi anemia group G protein (FANCG, UniProt O15287). DNA repair protein that may operate in a postreplication repair or a cell cycle checkpoint function. May be implicated in interstrand DNA cross-link repair and in the maintenance of normal chromosome stability. Candidate tumor suppressor gene.
Fanconi anemia group M protein (FANCM, UniProt Q8IYD8), EC 3.6.4.13. ATPase required for FANCD2 ubiquitination, a key reaction in DNA repair. Binds to ssDNA but not to dsDNA. Recruited to forks stalled by DNA interstrand cross-links, and required for cellular resistance to such lesions.